EC 7.6.2.4: ABC-type fatty-acyl-CoA transporter (BRENDA) (part 1 of 2)

Kamijo, K.; Taketani, S.; Yokota, S.; Osumi, T.; Hashimoto, T. The 70-kDa peroxisomal membrane protein is a member of the Mdr (P-glycoprotein)-related ATP-binding protein superfamily (1990), J. Biol. Chem., 265, 4534-4540.
Organisms: Rattus norvegicus
Natural substrates and products: ATP + H2O + fatty acyl CoA/cis -> ADP + phosphate + fatty acyl CoA/trans (enzyme is involved in active transport across the peroxisomal membrane)
Substrates and products: ATP + H2O + fatty acyl CoA/cis -> ADP + phosphate + fatty acyl CoA/trans
Localisation: peroxisome (transmembrane protein anchored in the peroxisomal membrane by its amino-terminal hydrophobic domain, possibly forming a channel, the ATP-binding domain is exposed to the cytosol)
Source tissue: liver
Names used: PMP70

Hettema, E.H.; Tabak, H.F. Transport of fatty acids and metabolites across the peroxisomal membrane (2000), Biochim. Biophys. Acta, 1486, 18-27.
Organisms: Saccharomyces cerevisiae
Natural substrates and products: ATP + H2O + fatty acyl CoA/cis -> ADP + phosphate + fatty acyl CoA/trans (enzyme is required for import of activated fatty acids into peroxisomes)
Substrates and products: ATP + H2O + fatty acyl CoA/cis -> ADP + phosphate + fatty acyl CoA/trans
Localisation: peroxisome
Names used: Pat

Contreras, M.; Sengupta, T.K.; Sheikh, F.; Aubourg, P.; Singh, I. Topology of ATP-binding domain of adrenoleukodystrophy gene product in peroxisomes (1996), Arch. Biochem. Biophys., 334, 369-379.
Organisms: Rattus norvegicus
Natural substrates and products: ATP + H2O + fatty acyl CoA/cis -> ADP + phosphate + fatty acyl CoA/trans (a defect in the gene for fatty-acyl-CoA-transporting ATPase is responsible for adrenoleukodystrophy, a demyelinating disorder characterized by the accumulation of saturated very-long-chain fatty acids)
Substrates and products: ATP + H2O + fatty acyl CoA/cis -> ADP + phosphate + fatty acyl CoA/trans
Localisation: peroxisome (enzyme contains six membrane-spanning segments and a putative ATP-binding domain, the C-terminal hydrophilic domain of the enzyme is on the cytoplasmic surface of peroxisomes)
Source tissue: liver
Subunits: x * 75000, SDS-PAGE; x * 84000, calculation from amino acid sequence
Molecular weight: 75000 Da (x * 75000, SDS-PAGE); 84000 Da (x * 84000, calculation from amino acid sequence)
Purification: ATP-binding domain

Gartner, J.; Jimenez-Sanchez, G.; Roerig, P.; Valle, D. Genomic organization of the 70-kDa peroxisomal membrane protein gene (PXMP1) (1998), Genomics, 48, 203-208.
Organisms: Homo sapiens
Natural substrates and products: ATP + H2O + fatty acyl CoA/cis -> ADP + phosphate + fatty acyl CoA/trans (involved in peroxisomal import of fatty acids and/or fatty acyl-CoAs into the organelle)
Substrates and products: ATP + H2O + fatty acyl CoA/cis -> ADP + phosphate + fatty acyl CoA/trans
Localisation: peroxisomal membrane; peroxisome

Hettema, E.H.; van Roermund, C.W.; Distel, B.; van den Berg, M.; Vilela, C.; Rodrigues-Pousada, C.; Wanders, R.J.; Tabak, H.F. The ABC transporter proteins Pat1 and Pat2 are required for import of long-chain fatty acids into peroxisomes of Saccharomyces cerevisiae (1996), EMBO J., 15, 3813-3822.
Organisms: Saccharomyces cerevisiae
Natural substrates and products: ATP + H2O + fatty acyl CoA/cis -> ADP + phosphate + fatty acyl CoA/trans (enzyme is involved in metabolite transport across the peroxisomal membrane); ATP + H2O + fatty acyl CoA/cis -> ADP + phosphate + fatty acyl CoA/trans (long-chain fatty acids are imported from the cytosolic pool of activated long-chain fatty acids via the peroxisomal membrane proteins Pat1p and Pat2p)
Substrates and products: ATP + H2O + fatty acyl CoA/cis -> ADP + phosphate + fatty acyl CoA/trans
Localisation: peroxisomal membrane; peroxisome
Names used: Pat1p; Pat2p

Imanaka, T.; Aihara, K.; Takano, T.; Yamashita, A.; Sato, R.; Suzuki, Y.; Yokota, S.; Osumi, T. Characterization of the 70-kDa peroxisomal membrane protein, an ATP binding cassette transporter (1999), J. Biol. Chem., 274, 11968-11976.
Organisms: Rattus norvegicus
Natural substrates and products: ATP + H2O + fatty acyl CoA/cis -> ADP + phosphate + fatty acyl CoA/trans (PMp70 is involved in metabolic transport of long chain acyl-CoASs across the peroxisomal membranes)
Substrates and products: ATP + H2O + fatty acyl CoA/cis -> ADP + phosphate + fatty acyl CoA/trans
Localisation: peroxisomal membrane; peroxisome
Source tissue: liver
Cloning: transfection of cDNA of rat PMP70 into Chineses hamster ovary cells and establishing of cell lines stably expressing PMP70
Names used: PMP70

Liu, L.X.; Janvier, K.; Berteaux-Lecellier, V.; Cartier, N.; Benarous, R.; Aubourg, P. Homo- and heterodimerization of peroxisomal ATP-binding cassette half-transporters (1999), J. Biol. Chem., 274, 32738-32743.
Organisms: Homo sapiens, Mus musculus
Protein: PMP70; ALDP [Homo sapiens]; ALDRP [Mus musculus]
Natural substrates and products: ATP + H2O + fatty acyl CoA/cis -> ADP + phosphate + fatty acyl CoA/trans (the dysfunction of ALDP is responsible for X-linked adrenoleukodystrophy, a neurodegenerative disorder, loss of ALDP dimerization plays a role in pathogenesis) [Homo sapiens]
Substrates and products: ATP + H2O + fatty acyl CoA/cis -> ADP + phosphate + fatty acyl CoA/trans [Mus musculus, Homo sapiens]
Subunits: ALDP, ALDRP and PMP70 have the structure of ABC half-transporters [Mus musculus, Homo sapiens]
Names used: adrenoleukodystrophy protein [Homo sapiens]; adrenoleukodystrophy-related protein [Mus musculus]; ALDP [Homo sapiens]; ALDRP [Mus musculus]; PMP70 [Homo sapiens]

Netik, A.; Forss-Petter, S.; Holzinger, A.; Molzer, B.; Unterrainer, G.; Berger, J. Adrenoleukodystrophy-related protein can compensate functionally for adrenoleukodystrophy protein deficiency (X-ALD): implications for therapy (1999), Hum. Mol. Genet., 8, 907-913.
Organisms: Homo sapiens, Mus musculus
Substrates and products: ATP + H2O + fatty acyl CoA/cis -> ADP + phosphate + fatty acyl CoA/trans [Mus musculus, Homo sapiens]
Source tissue: skin fibroblast (SV40-transformed, from a patient with X-linked adrenoleukodystrophy missense mutation A626T) [Homo sapiens]
Application: medicine (a correction of the biochemical defect of X-linked adrenoleukodystrophy could be possible by drug-induced overexpression or ectopic expression of adrenoleukodystrophy-related protein) [Mus musculus, Homo sapiens]

Shani, N.; Valle, D. A Saccharomyces cerevisiae homolog of the human adrenoleukodystrophy transporter is a heterodimer of two half ATP-binding cassette transporters (1996), Proc. Natl. Acad. Sci. USA, 93, 11901-11906.
Organisms: Homo sapiens, Saccharomyces cerevisiae
Protein: Pxa1p and Pxa2p [Saccharomyces cerevisiae]
Substrates and products: ATP + H2O + fatty acyl CoA/cis -> ADP + phosphate + fatty acyl CoA/trans [Homo sapiens, Saccharomyces cerevisiae]
Localisation: peroxisome [Homo sapiens, Saccharomyces cerevisiae]
Subunits: the Saccharomyces cerevisiae homolog of the human adrenoleukodystrophy transporter is a heterodimer of two half ATP-binding cassette transporters Pxa1p and Pxa2p [Saccharomyces cerevisiae]

Verleur, N.; Hettema, E.H.; van Roermund, C.W.; Tabak, H.F.; Wanders, R.J. Transport of activated fatty acids by the peroxisomal ATP-binding-cassette transporter Pxa2 in a semi-intact yeast cell system (1997), Eur. J. Biochem., 249, 657-661.
Organisms: Saccharomyces cerevisiae, Saccharomyces cerevisiae Pxa2p
Protein: Pxa2p [Saccharomyces cerevisiae, Saccharomyces cerevisiae Pxa2p]
Natural substrates and products: ATP + H2O + fatty acyl CoA/cis -> ADP + phosphate + fatty acyl CoA/trans (C18:1-CoA enters the peroxisome via the peroxisomal ATP-binding-cassette transporter Pxa2p) [Saccharomyces cerevisiae, Saccharomyces cerevisiae Pxa2p]
Substrates and products: ATP + H2O + fatty acyl CoA/cis -> ADP + phosphate + fatty acyl CoA/trans [Saccharomyces cerevisiae, Saccharomyces cerevisiae Pxa2p]; C18:1-CoA/out + ATP + H2O -> C18:1-CoA/in + ADP + phosphate [Saccharomyces cerevisiae, Saccharomyces cerevisiae Pxa2p]

Van Roermund, C.W.T.; de Jong, M.; Ijlst, L.; van Marle, J.; Dansen, T.B.; Wanders, R.J.A.; Waterham, H.R. The peroxisomal lumen in Saccharomyces cerevisiae is alkaline (2004), J. Cell Sci., 117, 4231-4237.
Organisms: Saccharomyces cerevisiae
Natural substrates and products: proton gradient across the peroxisomal membrane depends on enzyme activity
Localisation: peroxisome
Variants: enzyme deletion mutant, no pH-gradient across peroxisomal membrane, while in wild-type, peroxisomal matrix is alkaline
Names used: Ant1

Hayashi, M.; Nito, K.; Takei-Hoshi, R.; Yagi, M.; Kondo, M.; Suenaga, A.; Yamaya, T.; Nishimura, M. Ped3 is a peroxisomal ATP-binding cassette transporter that might supply substrates for fatty acid beta-oxidation (2002), Plant Cell Physiol., 43, 1-11.
Organisms: Arabidopsis thaliana
Protein: ABCD1 (Q94FB9)
Localisation: glyoxysome (integral membrane protein)
Variants: isolation of enzyme mutant plants resistant to 2,4-dichlorophenoxybutyric acid, mutant seedlings have growth defects and a defect in degrading the seed-reserved lipids
Subunits: x * 149400, deduced from gene sequence and SDS-PAGE
Molecular weight: 149400 Da (x * 149400, deduced from gene sequence and SDS-PAGE)
Names used: Ped3

Gueugnon, F.; Volodina, N.; Taouil, J.E.; Lopez, T.E.; Gondcaille, C.; Grand, A.S.; Mooijer, P.A.; Kemp, S.; Wanders, R.J.; Savary, S. A novel cell model to study the function of the adrenoleukodystrophy-related protein (2006), Biochem. Biophys. Res. Commun., 341, 150-157.
Organisms: Rattus norvegicus
Protein: rat
Substrates and products: cerotic acid + ATP + H2O -> ?
Activators (+): EGFP tag (1.9fold increase of activity)
Source tissue: hepatoma cell
Molecular weight: 59000 Da (ALDRP); 87000 Da (ALDRP-EGFP fusion protein)
Names used: adrenoleukodystrophy-related protein; ALDRP

Guimaraes, C.P.; Domingues, P.; Aubourg, P.; Fouquet, F.; Pujol, A.; Jimenez-Sanchez, G.; Sa-Miranda, C.; Azevedo, J.E. Mouse liver PMP70 and ALDP: homomeric interactions prevail in vivo (2004), Biochim. Biophys. Acta, 1689, 235-243.
Organisms: Mus musculus
Source tissue: liver
Subunits: ALDP, x * 59753, electrospray ionization mass spectrometry; PMP70, x * 75483, electrospray ionization mass spectrometry
Molecular weight: 59753 Da (ALDP, x * 59753, electrospray ionization mass spectrometry); 75483 Da (PMP70, x * 75483, electrospray ionization mass spectrometry); 300000-400000 Da (PMP70, ALDP and ALDPR are found as large protein complexes upon sucrose density gradient centrifugation, since the sedimentation properties of a solubilized membrane protein also depend on its partial specific volume, shape and amount and type of protein-bound detergents/membrane lipids, no conclusions about regarding the true size of the observed protein complexes can be inferred)
Purification: ALDP, preparative immunoprecipitation, PMP70, incubation in ATP-agarose and sucrose gradient centrifugation
Names used: ALDP; PMP70

Kashiwayama, Y.; Asahina, K.; Shibata, H.; Morita, M.; Muntau, A.C.; Roscher, A.A.; Wanders, R.J.; Shimozawa, N.; Sakaguchi, M.; Kato, H.; Imanaka, T. Role of Pex19p in the targeting of PMP70 to peroxisome (2005), Biochim. Biophys. Acta, 1746, 116-128.
Organisms: Homo sapiens
Activators (+): Pex19p (protein required for the peroxisomal membrane synthesis, binds to PMP70 co-translationally and keeps PMP70 in a proper conformation for the localization to peroxisome, PMP70 forms 75% aggregates during translation in the absence of Pex19p)
Localisation: peroxisomal membrane
Molecular weight: 70000 Da (SDS-PAGE)
Names used: 70-kDa peroxisomal membrane protein; PMP70

Morita, M.; Kurisu, M.; Kashiwayama, Y.; Yokota, S.; Imanaka, T. ATP-binding and -hydrolysis activities of ALDP (ABCD1) and ALDRP (ABCD2), human peroxisomal ABC proteins, overexpressed in Sf21 cells (2006), Biol. Pharm. Bull., 29, 1836-1842.
Organisms: Rattus norvegicus
Protein: rat
Reaction and mechanism: ATP + H2O + fatty acyl CoA[side 1] = ADP + phosphate + fatty acyl CoA[side 2] (ALDP exhibits an affinity to both ADP and ATP, ALDRP exhibits an affinity to ADP but scarcely to ATP)
Inhibitors (-): the ATPase activity of ALDP-His is insensitive to oligomycin, azide and vanadate
Specific activity: 0.0743 µmol/min/mg (ALDRP-His, membrane fractions (about 10 mg of membrane protein) are incubated at 37°C in 0.1 ml of 40 mM Tris-HCl (pH 7.4) containing 0.1 mM EGTA, 1 mM dithiothreitol, 2mM ouabain and 15 mM MgSO4, and 5 mM NaATP); 0.0774 µmol/min/mg (ALDP-His, membrane fractions (about 10 mg of membrane protein) are incubated at 37°C in 0.1 ml of 40 mM Tris-HCl (pH 7.4) containing 0.1 mM EGTA, 1 mM dithiothreitol, 2mM ouabain and 15 mM MgSO4, and 5 mM NaATP)
Localisation: mitochondrion; nucleus; peroxisome
Source tissue: liver
Molecular weight: 80000 Da (ALDP-His, SDS-PAGE)
Cloning: expressed in Spodoptera frugiperda strain 21 cells
Purification: ALDP-His, immobilized metal affinity chromatography
Names used: adrenoleukodystrophy protein (ALDP, ABCD); ALD-related protein (ALDRP, ABCD2)

Hillebrand, M.; Verrier, S.E.; Ohlenbusch, A.; Schaefer, A.; Soeling, H.D.; Wouters, F.S.; Gaertner, J. Live cell FRET microscopy: homo- and heterodimerization of two human peroxisomal ABC transporters, the adrenoleukodystrophy protein (ALDP, ABCD1) and PMP70 (ABCD3) (2007), J. Biol. Chem., 282, 26997-27005.
Organisms: Homo sapiens
Natural substrates and products: ATP + H2O + fatty acyl CoA/cis -> ADP + phosphate + fatty acyl CoA/trans
Localisation: peroxisomal membrane
Variants: ALDP390 (mutant, comprises the amino acids 1 to 390); ALDP550 (mutant, comprises the amino acids 1 to 550); ALDP658 (mutant, comprises the amino acids 1 to 658); ALDPDELTA551-657 (mutant, residues 551-657 are deleted); ALDPDELTANBF (mutant, residues 391-657 are deleted)
Subunits: dimer (ALDP can form homodimers as well as heterodimers with the peroxisomal membrane protein PMP70); dimer (PMP70 can form homodimers as well as heterodimers with the adrenoleukodystrophy protein ALDP)
Molecular weight: 70000 Da
Cloning: into pECFP-N1 and pEYFP-N1 vectors for transfection of VERO cells; into pECFP-N1, pEYFP-N1, or pECFP-C1 vectors for transfection of VERO cells
Application: medicine (mutations in the gene encoding ALDP result in a devasting neurodegenerative disorder, X-linked adrenoleukodystrophy, X-ALD)
Names used: ABCD1; ABCD3; adrenoleukodystrophy protein; ALDP; fatty-acyl-CoA-transporting ATPase; peroxisomal ABC transporter; PMP70

Takahashi, N.; Morita, M.; Maeda, T.; Harayama, Y.; Shimozawa, N.; Suzuki, Y.; Furuya, H.; Sato, R.; Kashiwayama, Y.; Imanaka, T. Adrenoleukodystrophy: subcellular localization and degradation of adrenoleukodystrophy protein (ALDP/ABCD1) with naturally occurring missense mutations (2007), J. Neurochem., 101, 1632-1643.
Organisms: Homo sapiens
Natural substrates and products: ATP + H2O + fatty acyl CoA/cis -> ADP + phosphate + fatty acyl CoA/trans
Localisation: peroxisomal membrane
Source tissue: fibroblast (X-ALD fibroblast lacking ALDP)
Variants: G116R (naturally occuring missense mutation); H667D (naturally occuring missense mutation); Q544R (naturally occuring missense mutation); R104C (naturally occuring missense mutation); R617H (naturally occuring missense mutation); S342P (naturally occuring missense mutation); S606L (naturally occuring missense mutation); S606P (naturally occuring missense mutation); Y174C (naturally occuring missense mutation)
Subunits: dimer (homodimer and heterodimer with other peroxisomal ABC proteins)
Molecular weight: 75000 Da (monomer, SDS-PAGE and immunoblotting)
Cloning: into the pMAM2-BSD, pEGFPN-1 and pcDNA4HisMax TOP vector for transfection of CHO cells, and as templates for the construction of mutant cDNAs
Application: medicine (mutations in the gene encoding ALDP result in a devasting neurodegenerative disorder, X-linked adrenoleukodystrophy, X-ALD)
Names used: ABCD1; adrenoleukodystrophy protein; ALDP

Kemp, S.; Wanders, R.J. X-linked adrenoleukodystrophy: very long-chain fatty acid metabolism, ABC half-transporters and the complicated route to treatment (2007), Mol. Genet. Metab., 90, 268-276.
Organisms: Mammalia, Saccharomyces cerevisiae
Natural substrates and products: ATP + H2O + fatty acyl CoA/cis -> ADP + phosphate + fatty acyl CoA/trans [Mammalia, Saccharomyces cerevisiae]
Localisation: peroxisomal membrane [Mammalia, Saccharomyces cerevisiae]
Source tissue: adrenal gland [Mammalia]; blood [Mammalia]; blood plasma [Mammalia]; brain [Mammalia]; fibroblast [Mammalia]
Subunits: dimer (homodimer or heterodimer) [Mammalia]; heterodimer (Pxa1, Pxa2) [Saccharomyces cerevisiae]
Application: medicine (mutations in the gene encoding ALDP result in a devasting neurodegenerative disorder, X-linked adrenoleukodystrophy, X-ALD) [Mammalia]
Names used: ALDP [Mammalia]; ALDRP [Mammalia]; fatty-acyl-CoA-transporting ATPase [Mammalia, Saccharomyces cerevisiae]; PMP69 [Mammalia]; PMP70 [Mammalia]; PMP70R [Mammalia]; Pxa [Saccharomyces cerevisiae]

Di Benedetto, R.; Denti, M.A.; Salvati, S.; Sanchez, M.; Attorri, L.; David, G.; Di Biase, A. RNAi-mediated silencing of ABCD3 gene expression in rat C6 glial cells: a model system to study PMP70 function (2008), Neurochem. Int., 52, 1106-1113.
Organisms: Rattus norvegicus
Natural substrates and products: ATP + H2O + fatty acyl CoA/cis -> ADP + phosphate + fatty acyl CoA/trans
Inhibitors (-): siRNA (RNAi technique is used to knockdown the ABCD3 gene encoding PMP70)
Localisation: peroxisomal membrane
Source tissue: glial cell (C6 glial cell)
Application: medicine (the finding that PMP70 over-expression partially corrected very long-chain fatty acid oxidation defects in fibroblasts of X-linked adrenoleukodystrophy patients, has unveiled its potential clinical relevance)
Names used: fatty-acyl-CoA-transporting ATPase; PMP70

Leclercq, S.; Skrzypski, J.; Courvoisier, A.; Gondcaille, C.; Bonnetain, F.; Andre, A.; Chardigny, J.M.; Bellenger, S.; Bellenger, J.; Narce, M.; Savary, S. Effect of dietary polyunsaturated fatty acids on the expression of peroxisomal ABC transporters (2008), Biochimie, 90, 1602-1607.
Organisms: Rattus norvegicus
Protein: Wistar rats, peroxisomal ABC transporters are encoded by the ABCD genes, ABCD1-ABCD3
Natural substrates and products: ATP + H2O + fatty acyl CoA/cis -> ADP + phosphate + fatty acyl CoA/trans (ABCD gene encoded enzymes participate in the import of specific fatty acids in the peroxisomal matrix. ABCD1 deficiency is associated with X-linked adrenoleukodystrophy, X-ALD, the most frequent peroxisomal disorder, which is characterized by the accumulation of saturated very-long-chain fatty acids, VLCFA); Whatever the diet, no differences occur in gene expression of abcd genes in adrenals and brain. However, the hepatic expression level of abcd2 and abcd3 genes is signficantly higher in the n-3-de?cient rats than in the rats fed ALA diet or DHA supplemented diets. This is accompanied by important changes in hepatic fatty acid composition, the hepatic expression of abcd2 and abcd3, but not of abcd1 and abcd4, appears to be highly sensitive towards dietary polyunsaturated fatty acids, overview
Substrates and products: ATP + H2O + fatty acyl CoA/cis -> ADP + phosphate + fatty acyl CoA/trans
Cofactors: ATP
Localisation: peroxisomal membrane
Source tissue: adrenal gland; brain; liver

van Roermund, C.W.; Visser, W.F.; Ijlst, L.; van Cruchten, A.; Boek, M.; Kulik, W.; Waterham, H.R.; Wanders, R.J. The human peroxisomal ABC half transporter ALDP functions as a homodimer and accepts acyl-CoA esters (2008), FASEB J., 22, 4201-4208.
Organisms: Saccharomyces cerevisiae, Saccharomyces cerevisiae BJ1991
Protein: gene ABCD1 [Saccharomyces cerevisiae, Saccharomyces cerevisiae BJ1991]
Natural substrates and products: ATP + H2O + fatty acyl-CoA/cis -> ADP + phosphate + fatty acyl-CoA/trans (specificity of the two different uptake routes in peroxisomal beta-oxidation of fatty acids, overview) [Saccharomyces cerevisiae, Saccharomyces cerevisiae BJ1991]
Substrates and products: ATP + H2O + fatty acyl-CoA/cis -> ADP + phosphate + fatty acyl-CoA/trans (ALDP can function as a homodimer and accepts a range of acyl-CoA esters) [Saccharomyces cerevisiae, Saccharomyces cerevisiae BJ1991]; ATP + H2O + heptadecanoyl-CoA/cis -> ADP + phosphate + heptadecanoyl-CoA/trans [Saccharomyces cerevisiae, Saccharomyces cerevisiae BJ1991]
Cofactors: ATP [Saccharomyces cerevisiae]
Localisation: peroxisomal membrane (two peroxisomal half ABC transporters Pxa1p and Pxa2p form a heterodimeric complex in the peroxisomal membrane) [Saccharomyces cerevisiae]
Subunits: heterodimer (two peroxisomal half ABC transporters Pxa1p and Pxa2p form a heterodimeric complex in the peroxisomal membrane) [Saccharomyces cerevisiae]; homodimer (ALDP can function as a homodimer and accepts a range of acyl-CoA esters) [Saccharomyces cerevisiae]
Cloning: gene ABCD1, DNA and amino oacid sequence determination and analysis [Saccharomyces cerevisiae]
Names used: ABC half transporter [Saccharomyces cerevisiae]; ALDP [Saccharomyces cerevisiae]; Pxa1p [Saccharomyces cerevisiae]; Pxa2p [Saccharomyces cerevisiae]

Boisnard, S.; Espagne, E.; Zickler, D.; Bourdais, A.; Riquet, A.L.; Berteaux-Lecellier, V. Peroxisomal ABC transporters and beta-oxidation during the life cycle of the filamentous fungus Podospora anserina (2009), Fungal Genet. Biol., 46, 55-66.
Organisms: Podospora anserina
Protein: bc1 (Q7Z9L6) (gene ABC2; bc1 (Q7Z9L6): gene ABC1; genes ABC1 and ABC2)
Natural substrates and products: ATP + H2O + long-chain fatty acyl CoA/cis -> ADP + phosphate + long-chain fatty acyl CoA/trans; lack of peroxisomal ABC transporters does not prevent peroxisomal long-chain fatty acid oxidation, suggesting the existence of another pathway for their import into peroxisomes, genetic regulation in the peroxisomal beta-oxidation, overview
Cofactors: ATP
Localisation: peroxisomal membrane
Variants: construction of deletion mutants DELTApABC1 and DELTApABC1/DELTApABC2, which act as partial suppressors of DELTAfox2 and DELTAechA germination defects, three genes involved in peroxisomal, fox2, and mitochondrial, scdA and echA, beta-oxidation, phenotypes, overview; construction of deletion mutants DELTApABC2 and DELTApABC1/DELTApABC2, which act as partial suppressors of DELTAfox2 and DELTAechA germination defects, three genes involved in peroxisomal, fox2, and mitochondrial, scdA and echA, beta-oxidation, phenotypes, overview
Cloning: gene ABC1, DNA and amino acid sequence determination and analysis; gene ABC2, DNA and amino acid sequence determination and analysis
Names used: pABC1; pABC2; peroxisomal ABC transporter

Iwashita, S.; Tsuchida, M.; Tsukuda, M.; Yamashita, Y.; Emi, Y.; Kida, Y.; Komori, M.; Kashiwayama, Y.; Imanaka, T.; Sakaguchi, M. Multiple organelle-targeting signals in the N-terminal portion of peroxisomal membrane protein PMP70 (2010), J. Biochem., 147, 581-590.
Organisms: Homo sapiens
Localisation: endoplasmic reticulum (when the N-terminal 80 amino acid residue (N80)-segment preceding transmembrane segment (TM) 1 is deleted and the TM1-TM2 region is fused to EGFP, the TM1 segment induces endoplasmic reticulum-targeting); mitochondrial outer membrane (when the N-terminal 80-segment is fused to EGFP, the fusion protein is targeted to the outer mitochondrial membrane); peroxisome (when both the N-terminal 80-segment and the following TM1-TM2 region are present, the fusion protein locates exclusively to the peroxisome)
Variants: full-length PMP70 molecule is clearly located in the endoplasmic reticulum in the absence of the N-terminal 80-segment, even when multiple peroxisome-targeting signals are retained; when the N-terminal 80 amino acid residue (N80)-segment preceding transmembrane segment (TM) 1 is deleted and the TM1-TM2 region is fused to EGFP, the TM1 segment induces endoplasmic reticulum-targeting and integration in COS cells; when the N-terminal 80-segment is fused to EGFP, the fusion protein is targeted to the outer mitochondrial membrane
Cloning: using transient transfection of COS cells
Names used: ABCD3; PMP70

Kanai, M.; Nishimura, M.; Hayashi, M. A peroxisomal ABC transporter promotes seed germination by inducing pectin degradation under the control of ABI5 (2010), Plant J., 62, 936-947.
Organisms: Arabidopsis thaliana
Function: malfunction (germination of ped3 mutants is significantly impaired, suggesting that PED3 regulates dormancy and germination. A ped3 abi5 (ABA insensitive 5) double mutant does not show any of the expression patterns of ped3 mutants and rescues the impaired germination phenotype of the ped3 mutant. The impaired germination of ped3 can also be rescued by removal of pectin from the seed coat using exogenous polygalacturonase or acidic conditions)
Names used: Ped3

van Roermund, C.W.; Visser, W.F.; Ijlst, L.; Waterham, H.R.; Wanders, R.J. Differential substrate specificities of human ABCD1 and ABCD2 in peroxisomal fatty acid ?-oxidation (2011), Biochim. Biophys. Acta, 1811, 148-152.
Organisms: Homo sapiens
Protein: ABCD1 (P33897) (isoform ABCD2; ABCD1 (P33897): isoform ABCD1)
Substrates and products: best substrates for rescue of a yeast pxa1/pxa2 deletion mutant by ABCD1 are C22:0 and different unsaturated very long-chain fatty acids including C24:6 and especially C22:6; best substrates for rescue of a yeast pxa1/pxa2 deletion mutant by ABCD1 are C24:0 and C26:0 fatty acids
Variants: the phenotype of the pxa1/pxa2 yeast deletion mutant, i.e. impaired growth on oleate containing medium and deficient oxidation of oleic acid, can partially be rescued by human ABCD1. Cells expressing ABCD1 rescue of beta-oxidation activity is best with C24:0 and C26:0 as substrates; the phenotype of the pxa1/pxa2 yeast deletion mutant, i.e. impaired growth on oleate containing medium and deficient oxidation of oleic acid, can partially be rescued by human ABCD2. Cells expressing ABCD2 rescue of beta-oxidation activity is best with C22:0 and different unsaturated very long-chain fatty acids including C24:6 and especially C22:6 as substrates
Names used: ABCD2; ALDRP

Nyathi, Y.; De Marcos Lousa, C.; van Roermund, C.W.; Wanders, R.J.; Johnson, B.; Baldwin, S.A.; Theodoulou, F.L.; Baker, A. The Arabidopsis peroxisomal ABC transporter, comatose, complements the Saccharomyces cerevisiae pxa1 pxa2Delta mutant for metabolism of long-chain fatty acids and exhibits fatty acyl-CoA-stimulated ATPase activity (2010), J. Biol. Chem., 285, 29892-29902.
Organisms: Arabidopsis thaliana
Inhibitors (-): aluminium fluoride (strong inhibition)
Localisation: peroxisome (upon expression in Saccharomyces cerevisiae, CTS is correctly targeted to yeast peroxisomes, and assembled into the membrane with its nucleotide binding domains in the cytosol)
Variants: K487A (mutation in Walker A motif, no beta-oxidation activity); upon expression in Saccharomyces cerevisiae, CTS is correctly targeted to yeast peroxisomes, assembled into the membrane with its nucleotide binding domains in the cytosol, and exhibits basal ATPase activity that is sensitive to aluminum fluoride and abrogated by mutation of a conserved Walker A motif lysine residue. CTS rescues the oleate growth phenotype of the pxa1 pxa2 deletion mutant, and restores beta-oxidation of fatty acids with a range of chain lengths and varying degrees of desaturation. When expressed in yeast peroxisomal membranes, the basal ATPase activity of CTS can be stimulated by fatty acyl-CoAs but not by fatty acids
Names used: comatose; CTS

van Roermund, C.W.; Ijlst, L.; Majczak, W.; Waterham, H.R.; Folkerts, H.; Wanders, R.J.; Hellingwerf, K.J. Peroxisomal fatty acid uptake mechanism in Saccharomyces cerevisiae (2012), J. Biol. Chem., 287, 20144-20153.
Organisms: Saccharomyces cerevisiae, Saccharomyces cerevisiae ATCC 204508
Protein: PXA2 (P34230), PXA1 (P41909) (PXA2 (P34230): isoform Pxa2; PXA1 (P41909): isoform Pxa1) [Saccharomyces cerevisiae, Saccharomyces cerevisiae ATCC 204508]
Function: physiological function (very long chain acyl-CoA esters are hydrolyzed by the Pxa1p-Pxa2p complex prior to the actual transport of their fatty acid moiety into the peroxisomes with the CoA presumably being released into the cytoplasm. The Pxa1p-Pxa2p complex functionally interacts with the acyl-CoA synthetases Faa2p and/or Fat1p on the inner surface of the peroxisomal membrane for subsequent re-esterification of the very long chain fatty acids) [Saccharomyces cerevisiae]
Localisation: peroxisome [Saccharomyces cerevisiae]
Names used: Pxa [Saccharomyces cerevisiae]

Hillebrand, M.; Gersting, S.W.; Lotz-Havla, A.S.; Schaefer, A.; Rosewich, H.; Valerius, O.; Muntau, A.C.; Gaertner, J. Identification of a new fatty acid synthesis-transport machinery at the peroxisomal membrane (2012), J. Biol. Chem., 287, 210-221.
Organisms: Homo sapiens
Function: physiological function (ABC transporter ALDP interacts with ACLY and FATP4, ABC transporter PMP70 interacts with FASN and FATP4 involved in fatty acid metabolism, thus constituting a fatty acid synthesis-transport machinery at the cytoplasmic side of the peroxisomal membrane)
Localisation: peroxisome (ABC transporter ALDP interacts with ACLY and FATP4, ABC transporter PMP70 interacts with FASN and FATP4 involved in fatty acid metabolism, thus constituting a fatty acid synthesis-transport machinery at the cytoplasmic side of the peroxisomal membrane)
Names used: ALDP; PMP70

Okamoto, T.; Kawaguchi, K.; Watanabe, S.; Agustina, R.; Ikejima, T.; Ikeda, K.; Nakano, M.; Morita, M.; Imanaka, T. Characterization of human ATP-binding cassette protein subfamily D reconstituted into proteoliposomes (2018), Biochem. Biophys. Res. Commun., 496, 1122-1127 .
Organisms: Homo sapiens
Protein: ABCD3 (P28288), ABCD1 (P33897), ABCD2 (Q9UBJ2)
Natural substrates and products: ATP + H2O + fatty acyl CoA[side 1] -> ADP + phosphate + fatty acyl CoA[side 2]
Substrates and products: ATP + H2O + NBD-palmitoyl-CoA[side 1] -> ADP + phosphate + NBD-palmitoyl-CoA[side 2]; activity measurement by malachite green phosphate determination assay. Ellman's reagent, 5,5-dithiobis(2-nitrobenzoic acid), is not sensitive enough to measure the activity of hABCD1. The enzyme possesses an equal levels of acyl-CoA thioesterase activity; activity measurement by malachite green phosphate determination assay. Enzyme hABCD2 possesses acyl-CoA thioesterase activity; activity measurement by malachite green phosphate determination assay. Enzyme hABCD3 possesses acyl-CoA thioesterase activity
Cofactors: ATP
Metals and ions: Mg2+ (required)
Inhibitors (-): AlF3 (moderate inhibition of the ATPase activity of liposome-reconstituted His-hABCD3; strong inhibition of the ATPase activity of liposome-reconstituted His-hABCD1; weak inhibition of the ATPase activity of liposome-reconstituted His-hABCD2); no inhibition of the ATPase activity of liposome-reconstituted His-hABCD1 by NaN3, EGTA or ouabain
Function: evolution (ABCD1-3 belong to the ATP-binding cassette protein superfamily, subfamily D, membrane-bound proteins with highly conserved structure)
Localisation: peroxisomal membrane
Subunits: x * 70000, recombinant His-tagged ABCD3; x * 75000, recombinant His-tagged ABCD1; x * 75000, recombinant His-tagged ABCD2
pH optimum: 7.6 (assay at)
Temperature optimum: 37 °C (assay at)
Cloning: gene ABCD1, recombinant expression of His-tagged protein ABCD1 in Pichia pastoris strain SMD1168; gene ABCD2, recombinant expression of protein ABCD2 in Pichia pastoris strain SMD1168; gene ABCD3, recombinant expression of protein ABCD3 in Pichia pastoris strain SMD1168
Purification: recombinant His-tagged protein ABCD1 from Pichia pastoris strain SMD1168 by detergent solubilization and nickel affinity chromatography, evaluation of diverse detergents; recombinant His-tagged protein ABCD2 from Pichia pastoris strain SMD1168 by detergent solubilization and nickel affinity chromatography, evaluation of diverse detergents; recombinant His-tagged protein ABCD3 from Pichia pastoris strain SMD1168 by detergent solubilization and nickel affinity chromatography, evaluation of diverse detergents
Renaturation: recombinant His-tagged protein ABCD1 protein solubilization and reconstitution in proteoliposomes; recombinant His-tagged protein ABCD2 protein solubilization and reconstitution in proteoliposomes, the liposome-reconstituted His-hABCD1 shows ATPase activity; recombinant His-tagged protein ABCD3 protein solubilization and reconstitution in proteoliposomes
Names used: ABCD1; ABCD2; ABCD3